# UBR1
Organism: Homo sapiens
Identifier: Q8IWV7
Protein name: E3 ubiquitin-protein ligase UBR1

Regulation collected from pathway and interaction resources:
1. ATM (Serine-protein kinase ATM) acts on UBR1 [SPIKE; PMID 17525332]
2. Signalling regulators without a cited paper, each inhibits UBR1: SNCA [Wang]
3. STAT1 (Signal transducer and activator of transcription 1-alpha/beta) induces transcription of UBR1 [DoRothEA-A, ENCODE-proximal, ORegAnno, PAZAR, DoRothEA confidence A; PMID 19122651, 22951020]
4. E2F4 (Transcription factor E2F4) regulates transcription of UBR1 [HTRIdb; PMID 17531812]
5. Small molecules without a cited paper, each acts on UBR1: 5743 [CancerDrugsDB]
6. Binding partners, no direction known: ANXA3 [HPRD, SPIKE; PMID 16169070]; ARL15 [HPRD, SPIKE; PMID 16169070]; ARL3 [HPRD, SPIKE; PMID 16169070]; ARL4D [HPRD, SPIKE; PMID 16169070]; BTBD2 [HPRD, SPIKE; PMID 16169070]; CDC42 [HPRD, SPIKE; PMID 16169070]; DLEU1 [HPRD, SPIKE; PMID 16169070]; DNAJB11 [HPRD, Lit-BM-17, SPIKE; PMID 16169070, 21900206]; FTH1 [HPRD, SPIKE; PMID 16169070]; LAMA4 [HPRD, SPIKE; PMID 16169070]; NDUFA4L2 [HPRD, SPIKE; PMID 16169070]; PTPRS [HPRD, SPIKE; PMID 16169070]; SERPINB9 [HPRD, SPIKE; PMID 16169070]; TAC3 [HPRD, SPIKE; PMID 16169070]; TP53I3 [HPRD, SPIKE; PMID 16169070]; UBE2B [DIP, HINT, HPRD, Lit-BM-17, SPIKE; PMID 21422291, 35355521, 16169070, 25582440]

Intercellular roles and location: intracellular, transmembrane